Type: protein
Organism: Homo sapiens

Curated causal relations that act on it:
1. DMXL2 (DmX-like protein 2) up-regulates the quantity of [this protein] by binding.
  Evidence (PMID 11809763; Rattus norvegicus, brain): We isolated here a novel protein that was co-immunoprecipitated with Rab3 GEP and GAP by their respective antibodies from the crude synaptic vesicle fraction of rat brain. The protein, named rabconnectin-3, bound both Rab3 GEP and GAP. These results indicate that rabconnectin-3 serves as a scaffold molecule for both Rab3 GEP and GAP on synaptic vesicles.

Regulated entity: RAB3GAP1
Identifier: Q15042
Protein name: Rab3 GTPase-activating protein catalytic subunit